RHEA:61624: cadaverine + 2-oxoglutarate = 5-aminopentanal + L-glutamate

Left side:
- cadaverine [cadaverine(2+)]: CHEBI:58384; formula C5H16N2, charge 2; SMILES [NH3+]CCCCC[NH3+]
- 2-oxoglutarate [2-oxoglutarate(2−)]: CHEBI:16810; formula C5H4O5, charge -2; SMILES O=C([O-])CCC(=O)C(=O)[O-]
Right side:
- 5-aminopentanal [5-ammoniopentanal]: CHEBI:144896; formula C5H12NO, charge 1; SMILES [NH3+]CCCCC=O
- L-glutamate [L-glutamate(1−)]: CHEBI:29985; formula C5H8NO4, charge -1; SMILES [NH3+][C@@H](CCC(=O)[O-])C(=O)[O-]
Reaction SMILES (left to right): [NH3+]CCCCC[NH3+].O=C([O-])CCC(=O)C(=O)[O-]>>[H]C(=O)CCCC[NH3+].[NH3+][C@@H](CCC(=O)[O-])C(=O)[O-]
Status: approved, chemically balanced.
Gene Ontology function: GO:0019161 diamine:2-oxoglutarate transaminase activity
Cross-references: EcoCyc RXN0-7317; MetaCyc RXN0-7317; KEGG R12214
Specific form of: an alkane-alpha,omega-diamine + 2-oxoglutarate = an omega-aminoaldehyde + L-glutamate (RHEA:18217)

Enzymes curated in Swiss-Prot (47 proteins, 47 organisms):
- Escherichia coli (strain K12): patA, Putrescine aminotransferase (P42588; physiological direction left-to-right; experimental; PMID:12617754, PMID:30498244, PMID:28522202)
- Citrobacter koseri (strain ATCC BAA-895 / CDC 4225-83 / SGSC4696): patA, Putrescine aminotransferase (A8APX8; physiological direction left-to-right; by sequence model)
- Cronobacter sakazakii (strain ATCC BAA-894) (Enterobacter sakazakii): patA, Putrescine aminotransferase (A7MIU0; physiological direction left-to-right; by sequence model)
- Enterobacter sp. (strain 638): patA, Putrescine aminotransferase (A4WEQ6; physiological direction left-to-right; by sequence model)
- Escherichia coli (strain 55989 / EAEC): patA, Putrescine aminotransferase (B7LH08; physiological direction left-to-right; by sequence model)
- Escherichia coli (strain ATCC 8739 / DSM 1576 / NBRC 3972 / NCIMB 8545 / WDCM 00012 / Crooks): patA, Putrescine aminotransferase (B1IRP4; physiological direction left-to-right; by sequence model)
- Escherichia coli (strain K12 / DH10B): patA, Putrescine aminotransferase (B1XG77; physiological direction left-to-right; by sequence model)
- Escherichia coli (strain K12 / MC4100 / BW2952): patA, Putrescine aminotransferase (C4ZQY9; physiological direction left-to-right; by sequence model)
- Escherichia coli (strain SE11): patA, Putrescine aminotransferase (B6I445; physiological direction left-to-right; by sequence model)
- Escherichia coli (strain SMS-3-5 / SECEC): patA, Putrescine aminotransferase (B1LF65; physiological direction left-to-right; by sequence model)
- Escherichia coli (strain UTI89 / UPEC): patA, Putrescine aminotransferase (Q1R6Q7; physiological direction left-to-right; by sequence model)
- Escherichia coli O127:H6 (strain E2348/69 / EPEC): patA, Putrescine aminotransferase (B7UIY0; physiological direction left-to-right; by sequence model)
- Escherichia coli O139:H28 (strain E24377A / ETEC): patA, Putrescine aminotransferase (A7ZRV6; physiological direction left-to-right; by sequence model)
- Escherichia coli O157:H7: patA, Putrescine aminotransferase (Q8XAN1; physiological direction left-to-right; by sequence model)
- Escherichia coli O157:H7 (strain EC4115 / EHEC): patA, Putrescine aminotransferase (B5YRB3; physiological direction left-to-right; by sequence model)
- Escherichia coli O17:K52:H18 (strain UMN026 / ExPEC): patA, Putrescine aminotransferase (B7ND61; physiological direction left-to-right; by sequence model)
- Escherichia coli O1:K1 / APEC: patA, Putrescine aminotransferase (A1AFZ3; physiological direction left-to-right; by sequence model)
- Escherichia coli O45:K1 (strain S88 / ExPEC): patA, Putrescine aminotransferase (B7MB08; physiological direction left-to-right; by sequence model)
- Escherichia coli O6:H1 (strain CFT073 / ATCC 700928 / UPEC): patA, Putrescine aminotransferase (Q8FDF5; physiological direction left-to-right; by sequence model)
- Escherichia coli O6:K15:H31 (strain 536 / UPEC): patA, Putrescine aminotransferase (Q0TD34; physiological direction left-to-right; by sequence model)
- Escherichia coli O7:K1 (strain IAI39 / ExPEC): patA, Putrescine aminotransferase (B7NJT8; physiological direction left-to-right; by sequence model)
- Escherichia coli O8 (strain IAI1): patA, Putrescine aminotransferase (B7LZM2; physiological direction left-to-right; by sequence model)
- Escherichia coli O81 (strain ED1a): patA, Putrescine aminotransferase (B7N0M2; physiological direction left-to-right; by sequence model)
- Escherichia coli O9:H4 (strain HS): patA, Putrescine aminotransferase (A8A4N0; physiological direction left-to-right; by sequence model)
- Escherichia fergusonii (strain ATCC 35469 / DSM 13698 / CCUG 18766 / IAM 14443 / JCM 21226 / LMG 7866 / NBRC 102419 / NCTC 12128 / CDC 0568-73): patA, Putrescine aminotransferase (B7LQF8; physiological direction left-to-right; by sequence model)
- Klebsiella pneumoniae subsp. pneumoniae (strain ATCC 700721 / MGH 78578): patA, Putrescine aminotransferase (A6TEB2; physiological direction left-to-right; by sequence model)
- Klebsiella variicola (strain 342) (Klebsiella pneumoniae): patA, Putrescine aminotransferase (B5XTY7; physiological direction left-to-right; by sequence model)
- Pectobacterium atrosepticum (strain SCRI 1043 / ATCC BAA-672) (Erwinia carotovora subsp. atroseptica): patA, Putrescine aminotransferase (Q6D6Y6; physiological direction left-to-right; by sequence model)
- Salmonella agona (strain SL483): patA, Putrescine aminotransferase (B5F6B4; physiological direction left-to-right; by sequence model)
- Salmonella arizonae (strain ATCC BAA-731 / CDC346-86 / RSK2980): patA, Putrescine aminotransferase (A9MPU4; physiological direction left-to-right; by sequence model)
- Salmonella choleraesuis (strain SC-B67): patA, Putrescine aminotransferase (Q57JP1; physiological direction left-to-right; by sequence model)
- Salmonella dublin (strain CT_02021853): patA, Putrescine aminotransferase (B5FHV3; physiological direction left-to-right; by sequence model)
- Salmonella enteritidis PT4 (strain P125109): patA, Putrescine aminotransferase (B5QZ53; physiological direction left-to-right; by sequence model)
- Salmonella gallinarum (strain 287/91 / NCTC 13346): patA, Putrescine aminotransferase (B5REH5; physiological direction left-to-right; by sequence model)
- Salmonella heidelberg (strain SL476): patA, Putrescine aminotransferase (B4TIU6; physiological direction left-to-right; by sequence model)
- Salmonella newport (strain SL254): patA, Putrescine aminotransferase (B4T688; physiological direction left-to-right; by sequence model)
- Salmonella paratyphi A (strain AKU_12601): patA, Putrescine aminotransferase (B5BG29; physiological direction left-to-right; by sequence model)
- Salmonella paratyphi A (strain ATCC 9150 / SARB42): patA, Putrescine aminotransferase (Q5PC95; physiological direction left-to-right; by sequence model)
- Salmonella paratyphi B (strain ATCC BAA-1250 / SPB7): patA, Putrescine aminotransferase (A9N5Z8; physiological direction left-to-right; by sequence model)
- Salmonella paratyphi C (strain RKS4594): patA, Putrescine aminotransferase (C0PYZ1; physiological direction left-to-right; by sequence model)
- Salmonella schwarzengrund (strain CVM19633): patA, Putrescine aminotransferase (B4TVV2; physiological direction left-to-right; by sequence model)
- Salmonella typhi: patA, Putrescine aminotransferase (Q8Z3L9; physiological direction left-to-right; by sequence model)
- Salmonella typhimurium (strain LT2 / SGSC1412 / ATCC 700720): patA, Putrescine aminotransferase (Q8ZLX7; physiological direction left-to-right; by sequence model)
- Shigella boydii serotype 4 (strain Sb227): patA, Putrescine aminotransferase (Q31WW1; physiological direction left-to-right; by sequence model)
- Shigella flexneri: patA, Putrescine aminotransferase (Q83JJ8; physiological direction left-to-right; by sequence model)
- Shigella flexneri serotype 5b (strain 8401): patA, Putrescine aminotransferase (Q0T0J2; physiological direction left-to-right; by sequence model)
- Shigella sonnei (strain Ss046): patA, Putrescine aminotransferase (Q3YXH0; physiological direction left-to-right; by sequence model)

Literature: PMID:12617754, PMID:30498244
